# C22972 + H2O <=> C22966 + Hexadecanoic acid
KEGG reaction R12687

[Equation]
C22972 + H2O <=> C22966 + Hexadecanoic acid

[Compounds]
* H2O (C00001, H2O)
* Hexadecanoic acid (C00249, C16H32O2)
* C22966 (C22966, C48H85N4O47P4R(R1)(R2))
* C22972 (C22972, C64H115N4O48P4R(R1)(R2))

[Substrate-product pairs]
* C22966 / C22972 (RC00055)

[Pathways]
* Glycosylphosphatidylinositol (GPI)-anchor biosynthesis (map00563)
* Metabolic pathways (map01100)

[Enzymes]
* (EC 3.-.-.-)

[Orthologs]
* GPI inositol-deacylase (PGAP1, K05294): human PGAP1; budding yeast BST1; Arabidopsis AT3G27325

[Comment]
* inositol deacylase

[References]
* Nakatsukasa K. Potential Physiological Relevance of ERAD to the Biosynthesis of GPI-Anchored Proteins in Yeast. Int J Mol Sci 22:1061 (2021) PMID:33494405
